Ddx11: innate immunity interactions
Curated in InnateDB. Organism: Mus musculus.

Egr2 interacts with Ddx11 (physical association; Ddx11 dna). chromatin immunoprecipitation assay, CD4-positive helper T cell, lymphoid tissue, PMID 23548837